theobromine biosynthesis I (MetaCyc pathway; reactions matched in BKMS-react)

1. S-adenosyl-L-methionine + xanthosine = S-adenosyl-L-homocysteine + 7-methylxanthosine
   enzyme: 7-methylxanthosine synthase (EC 2.1.1.158)
   note: natural substrates
   ids: KEGG R07917; MetaCyc RXN-7596; SABIO-RK 15254; BRENDA BR48812
2. S-adenosyl-L-methionine + 7-methylxanthine = S-adenosyl-L-homocysteine + 3,7-dimethylxanthine + H+
   enzyme: theobromine synthase (EC 2.1.1.159); caffeine synthase (EC 2.1.1.160)
   note: natural substrates
   ids: KEGG R07919; MetaCyc RXN-7598; SABIO-RK 14237; BRENDA BR48813
3. 7-methylxanthosine + H2O = 7-methylxanthine + D-ribose
   enzyme: N-methyl nucleosidase (EC 3.2.2.25)
   note: natural substrates
   ids: KEGG R07918; MetaCyc RXN-7597; BRENDA BR48807
Gene names in square brackets are Swiss-Prot proteins with that EC number.